Relations of Homo sapiens ZBTB18 in Comparative Toxicogenomics Database, through Pathway Commons
Gene-to-gene relations here were derived automatically, often by joining two papers through a shared chemical. They need not mean that one gene acts on the other.

ZBTB18 is affected by 5-fluorouracil [PMID 16510598]; 8-Br-cAMP [PMID 22079614]; CGP 52608 [PMID 28238834]; Lactic Acid [PMID 30851411]; S-(1,2-dichlorovinyl)-L-cysteine [PMID 33725128]; Vitamin E [PMID 19244175]; aristolochic acid A [PMID 33212167]; benzo[a]pyrene [PMID 27901495]; benzo[e]pyrene [PMID 30157460]; bisphenol A [PMID 31601247, 31715268, 32145629]; bisphenol F [PMID 31601247]; cyclosporin A [PMID 20106945]; deoxynivalenol [PMID 31863870, 35307453]; formaldehyde [PMID 23649840]; fulvestrant [PMID 31601247]; hydrogen peroxide [PMID 18951874]; indometacin [PMID 16984733]; methapyrilene [PMID 30157460]; methyl methanesulfonate [PMID 23649840]; methylmercury chloride [PMID 28001369]; ochratoxin A [PMID 29098329]; oxaliplatin [PMID 16510598]; ozone [PMID 35430440]; silicon dioxide [PMID 34973136]; sulforaphane [PMID 31838189].
ZBTB18 is affected by sunitinib [PMID 31533062]; theophylline [PMID 18951874]; urethane [PMID 28818685]; valproic acid [PMID 29154799].
ZBTB18 is in a complex with RORA.